Caption: Schematic representation of the putative cross-talk between NF-κB, oxidative stress, intracellular Ca2+, and the RAS in cardiac myocytes exposed to hyperglycemia. Hyperglycemia increases oxidative stress as a byproduct of glucose metabolism and intracellular Ca2+ levels through intermediates of the glycolytic pathway. Oxidative stress and intracellular Ca2+ have been shown to activate NF-κB signaling. NF-κB controls the transcription of genes of RAS components, enzymes that modulate oxidative stress (e.g., NADPH oxidase), and Ca2+-handling proteins. ANG II, the bioactive peptide of the RAS, in turn increases oxidative stress and intracellular Ca2+ levels and activates NF-κB signaling. Thus, NF-κB appears to be the nodal point for the convergence of major cellular events that contribute to cardiac dysfunction in diabetes. This study provides evidence that lack of NF-κB activation prevents diabetic cardiomyopathy. GAD-3P, glyceraldehyde 3-phosphate; DAG, diacylglycerol; TCA cycle, tricarbocylic acid cycle; AT1, ANG II type 1 receptor; ACE, angiotensin-converting enzyme; [Ca2+]i, intracellular Ca2+ concentration.
Paper: Cardiac-specific suppression of NF-κB signaling prevents diabetic cardiomyopathy via inhibition of the renin-angiotensin system. Candice M. Thomas, et al. Am J Physiol Heart Circ Physiol. 2014 Oct 1;307(7):H1036-H1045. PMC4187070, F8
Pathway figure: The putative cross-talk between NFKB, oxidative stress, intracellular Ca2+, and the RAS in cardiac myocytes exposed to hyperglycemia
